Reaction: H2O + ADPribose <-> AMP + D-Ribose 1-phosphate (SABIO-RK)

Hordeum vulgare: nucleoside-triphosphate diphosphatase (EC 3.6.1.9), sagppase (Q9AVV7). Source: Two isoforms of a nucleotide-sugar pyrophosphatase/phosphodiesterase from barley leaves (Hordeum vulgare L.) are distinct oligomers of HvGLP1, a germin-like protein (PMID 11172808).
  H2O + ADPribose => AMP + D-Ribose 1-phosphate; tissue leaf; pH 6, 37 °C; Km(ADPribose) 0.0005 M
Rattus norvegicus: nucleoside-triphosphate diphosphatase (EC 3.6.1.9).
  H2O + ADPribose => AMP + D-Ribose 1-phosphate; rate law Michaelis-Menten; pH 7.6, 37 °C; Km(ADPribose) 0.000189 M